CTP biosynthesis via de novo pathway in Aster yellows witches'-broom phytoplasma (strain AYWB)

Class: Pyrimidine metabolism

Sub-pathway: UDP from UMP (UMPK route)
Step 1 of 1: Uridylate kinase, gene pyrH (AYWB_552), UniProt Q2NIS4, EC 2.7.4.22
  UMP + ATP = UDP + ADP [RHEA:24400]
  Regulation: Inhibited by UTP.
  Location: Cytoplasm
  Function: Catalyzes the reversible phosphorylation of UMP to UDP.
  Evidence for the pathway: by sequence model

Sub-pathway: CTP from UDP
Step 2 of 2: CTP synthase, gene pyrG (AYWB_122), UniProt Q2NK04, EC 6.3.4.2
  UTP + L-glutamine + ATP + H2O = CTP + L-glutamate + ADP + phosphate + 2 H(+) [RHEA:26426]
  L-glutamine + H2O = L-glutamate + NH4(+) [RHEA:15889]
  UTP + NH4(+) + ATP = CTP + ADP + phosphate + 2 H(+) [RHEA:16597]
  Regulation: Allosterically activated by GTP, when glutamine is the substrate; GTP has no effect on the reaction when ammonia is the substrate. The allosteric effector GTP functions by stabilizing the protein conformation that binds the tetrahedral intermediate(s) formed during glutamine hydrolysis. Inhibited by the product CTP, via allosteric rather than competitive inhibition.
  Function: Catalyzes the ATP-dependent amination of UTP to CTP with either L-glutamine or ammonia as the source of nitrogen. Regulates intracellular CTP levels through interactions with the four ribonucleotide triphosphates.
  Evidence for the pathway: by sequence model
